MNXR112370: 2-dehydro-L-idonate:NADP+ 5-oxidoreductase

Reaction: H(+) + NADPH + 2,5-didehydro-D-gluconate = 2-dehydro-L-idonate + NADP(+)
Mass and charge balanced.
EC numbers: 1.1.1.274 (2,5-didehydrogluconate reductase (2-dehydro-D-gluconate-forming)); 1.1.1.346 (2,5-didehydrogluconate reductase (2-dehydro-L-gulonate-forming))

The same reaction in each source database:
- KEGG R08878 (2-dehydro-L-idonate:NADP+ 5-oxidoreductase): 2-Dehydro-L-idonate + NADP+ <=> 2,5-Didehydro-D-gluconate + NADPH + H+
- MetaCyc RXN0-7020: 2-keto-L-gulonate + NADP+ <= 2,5-didehydro-D-gluconate + NADPH + H+
- Rhea 35111: 2-dehydro-L-idonate + NADP(+) = 2,5-didehydro-D-gluconate + NADPH + H(+)
- ModelSEED rxn14063 (2-dehydro-L-idonate:NADP+ 5-oxidoreductase): NADP + L-Sorbosonate = NADPH + H+ + 2,5-diketo-D-gluconate
